Glycolysis in Gracilaria tenuistipitata var. liui (Red alga)

Class: Carbohydrate degradation

Sub-pathway: pyruvate from D-glyceraldehyde 3-phosphate
Step 3 of 5: 2,3-bisphosphoglycerate-independent phosphoglycerate mutase, gene gpmI (Grc000189), UniProt Q6B8L5, EC 5.4.2.12
  (2R)-2-phosphoglycerate = (2R)-3-phosphoglycerate [RHEA:15901]
  Cofactors: Mn(2+)
  Location: Plastid, chloroplast
  Function: Catalyzes the interconversion of 2-phosphoglycerate and 3-phosphoglycerate.
  Evidence for the pathway: by sequence model
